Caption: The integrated proteomic and metabolomic results showed that several biological pathways were enriched, and these pathways contained proteins and metabolites that were significantly upregulated in BF or BP. (A) The enriched pathways of significant proteins and metabolites, the colour of the dots represent significance based on the combined p‐value, with red more significant and yellow less significant, and the size of the circle represents the pathway impact factor. (B) The pathway of cysteine and methionine metabolism, pyruvate metabolism and glycolysis or gluconeogenesis. Squares are identified proteins, circles are identified metabolites, and text which is not within a square/circle are proteins and metabolites included in the pathways but not identified in this study. Green indicates proteins and metabolites which showed no significant differences between the two sample types, red represents significantly higher abundance in BF, and blue represents significantly lower abundance in BF. [Color figure can be viewed at wileyonlinelibrary.com]
Paper: Local burn wound environment versus systemic response: Comparison of proteins and metabolites. Tuo Zang, et al. Wound Repair Regen. 2022 Sep-Oct;30(5):560-572. PMC9544301, F6
Pathway figure: Local burn wound environment versus systemic response: Comparison of proteins and metabolites
